Pathway figure: Spontaneous non‐catalyzed reactions and physical interactions operative in the human body and their biomedical applications
Paper: Spontaneous Non‐Catalyzed Molecular Reactions and Interactions in the Human Body: Biomedical Implications. Yuhao Cai, et al. Adv Sci (Weinh). 2026 Jun;13(36). PMC13317753, F1

Caption: Spontaneous non‐catalyzed reactions and physical interactions operative in the human body and their biomedical applications. (a) Publication statistics of spontaneous non‐catalyzed reactions and physical interactions over the past decade. Counts for 2026 include publications indexed through April 2026. (b) Spontaneous non‐catalyzed reactions, including imidoester‐mediated amidination, NHS ester coupling, Schiff‐base (imine) formation, hydrazone formation, boronate esterification, thiol‐Michael addition, and bioorthogonal reactions, can proceed efficiently under physiological conditions and enable selective covalent modification of biomolecules. Representative degradation pathways are also shown, including hydrolysis, deamidation/isomerization, oxidation, and carbamylation. (c) Complementary non‐covalent mechanisms, including hydrophobic interactions, π–π stacking and hydrogen (H)‐bonding, ionic interactions, and host–guest chemistry, promote reversible molecular recognition, solubilization, and assembly in aqueous environments. (d) Together, these reactions and interactions underpin diverse biomedical applications, including molecular detection, imaging and diagnosis, drug delivery, and regenerative medicine
